Pglyrp1 (MGI:MGI:1345092)
Organism: Mus musculus
Type: Gene Ontology causal activity model

Annotated activities:
- Pglyrp1 acts causally upstream of or within negative regulation of inflammatory response [mutant phenotype: PMID 19218085]
- Pglyrp1 acts causally upstream of or within response to bacterium [expression pattern: PMID 23012479]
- Pglyrp1 acts causally upstream of or within negative regulation of natural killer cell differentiation [mutant phenotype: PMID 20709292]
- Pglyrp1 acts causally upstream of or within negative regulation of type II interferon production [mutant phenotype: PMID 20709292]
- Pglyrp1 acts causally upstream of or within biological process involved in interaction with host [mutant phenotype: PMID 20709292]
- Pglyrp1 has peptidoglycan immune receptor activity [sequence orthology: PMID 11461926]